# Cimigenol
KEGG compound C17538

Properties
* Formula: C30H48O5
* Exact mass: 488.3502
* Mol weight: 488.70

Classification
* Lipids > ST  Sterol lipids > ST01 Sterols > ST0110 Cycloartanols and derivatives
* Phytochemical compounds > Terpenoids > Triterpenoids (C30) > Protostanes

Cross-references
* PubChem: 96023883
* ChEBI: 37777
* LIPIDMAPS: LMST01100005
* J-GLOBAL: J8.251A
